Ortholog: alpha-S1-casein
KEGG ortholog K17281
Symbol: CSN1S1

[Pathways]
  map04900 (map04900)

[Functional classification]
  KEGG Orthology (KO) > Brite Hierarchies > Protein families: signaling and cellular processes > Exosome
  Exosome > Exosomal proteins > Exosomal proteins of breast milk

[Genes in model organisms]
  Homo sapiens (human): CSN1S1

[References]
  Rasmussen LK et al. Human alpha s1-casein: purification and characterization. Comp Biochem Physiol B Biochem Mol Biol 111:75-81 (1995) PMID:7749638
